Candidate Homo sapiens genes, from OCR of the figure and alias matching: CCNY, CTNNB1, CCNG2, SOX7, TNKS, RAB14, JRK, ZNRF3, RNF43, LRP6, LRP5, CDH1
Candidate Mus musculus genes, from OCR of the figure and alias matching: Ccny, Ctnnb1, Ccng2, Sox7, Tnks, Rab14, Jrk, Znrf3, Rnf43, Lrp6, Lrp5, Cdh1

Caption: Proposed mechanisms of Wnt/β-catenin dysregulation in ovarian cancer. The Wnt/β-catenin pathway is regulated by many factors, whose aberrant expression leads to the hyperactivation of β-catenin in the EOC. Note that green arrows indicate proteins whose expression is upregulated in EOC, while red arrows indicate downregulation. DKK1 and SFRP2, which inhibit the dimerization of FZD and LRP5/6 and directly prevent FZD activation, respectively, are downregulated in EOC tumors. In contrast, Wnt ligands activate the pathway by forming a receptor complex with FZD and LRP5/6, while R-spondins bind LGRs and prevent the sequestration of the FZD. Both ligands and LGRs are overexpressed EOC. CCNY and CDK14 are also upregulated in EOC and have been suggested to work together to promote LRP5/6 phosphorylation and therefore activation. CCNG2, which is downregulated in EOC, decreases LPR6 and DVL levels. It may also interact with DACT1, also downregulated in EOC tumors, to promote DVL degradation. TNKS destabilizes AXIN to increase β-catenin activity and TNKS1 is known to be up-regulated in EOC. RAB14 inhibits the activity of GSK-3β and its upregulation contributes to higher β-catenin activity in EOC. FLIP1L, whose expression is negatively correlated with EOC progression, enhances GSK-3β activation in the destruction complex and is downregulated in EOC. This inhibition of the destruction complex results in the accumulation of β-catenin within the cytosol and its translocation into the nucleus. In addition, TG2, which is overexpressed in EOC, binds to integrin and fibronectin. This results in the recruitment of c-Src and disruption of E-cadherin/β-catenin complex on the membrane, which contributes to the accumulation of β-catenin within the cytoplasm. Finally, within the nucleus, higher expression of several co-activators of β-catenin/TCF, such as PYGO, JRK, and FOXM1, and lower expression of SOX7, which is known to inhibit the interaction between β-catenin and TCF, lead to the higher transcriptional activity of this complex
Paper: Wnt/β-catenin signalling in ovarian cancer: Insights into its hyperactivation and function in tumorigenesis. Vu Hong Loan Nguyen, et al. J Ovarian Res. 2019;12:122. PMC6905042, F2
Pathway figure: Proposed mechanisms of Wnt/Beta-catenin dysregulation in ovarian cancer
